CDP-diacylglycerol degradation in Yersinia pestis

Class: Phospholipid metabolism

Sub-pathway: phosphatidate from CDP-diacylglycerol
Step 1 of 1: CDP-diacylglycerol pyrophosphatase, gene cdh (YPO3986), UniProt Q8ZA34, EC 3.6.1.26
  a CDP-1,2-diacyl-sn-glycerol + H2O = a 1,2-diacyl-sn-glycero-3-phosphate + CMP + 2 H(+) [RHEA:15221]
  Location: Cell inner membrane; Single-pass membrane protein
